sulfoquinovose degradation V (MetaCyc pathway; reactions matched in BKMS-react)

- sulfoquinovose isomerase (EC 5.3.1.31) [Escherichia coli K-12 yihS]: beta-sulfoquinovose = 6-deoxy-6-sulfo-D-fructose
   note: natural substrates
   ids: MetaCyc RXN-15296; BRENDA BR51061,BS429403
- sulfoquinovose mutarotase (EC 5.1.3.43) [Escherichia coli K-12 yihR]; no enzyme assigned: 6-sulfo-alpha-D-quinovose = 6-sulfo-beta-D-quinovose
   note: natural substrates
   ids: MetaCyc RXN-20061,TRANS-RXN0-580; BRENDA BR52704
- 6-deoxy-6-sulfo-D-fructose transketolase (EC 2.2.1.15): 6-deoxy-6-sulfo-D-fructose + D-glyceraldehyde-3-phosphate = D-xylulose-5-phosphate + 4-deoxy-4-sulfo-D-erythrose
   note: natural substrates
   ids: MetaCyc RXN-22969; BRENDA BR53466
- 6-deoxy-6-sulfo-D-fructose transketolase (EC 2.2.1.15): 4-deoxy-4-sulfo-D-erythrulose + D-glyceraldehyde-3-phosphate = D-xylulose-5-phosphate + sulfoacetaldehyde
   note: natural substrates
   ids: MetaCyc RXN-22970; BRENDA BR53467
- 4-deoxy-4-sulfo-D-erythrose isomerase (EC 5.3.1.37): 4-deoxy-4-sulfo-D-erythrose = 4-deoxy-4-sulfo-D-erythrulose
   note: natural substrates
   ids: MetaCyc RXN-22971; BRENDA BR53481
- sulfoacetaldehyde reductase (NADH) (EC 1.1.1.433): isethionate + NAD+ = 2-sulfoacetaldehyde + NADH + H+
   note: natural substrates
   ids: MetaCyc RXN-20701; BRENDA BR53439
- no enzyme assigned: isethionate = isethionate
   note: natural substrates
   ids: MetaCyc TRANS-RXN-511
Gene names in square brackets are Swiss-Prot proteins with that EC number.